RLF (Homo sapiens): relations recorded in Comparative Toxicogenomics Database
Pathway Commons computed the links between genes from records about chemicals. Many just mean that two genes share a chemical or a treatment in the cited papers.

RLF has its state changed by AQP7 [PMID 11972053, 32406909]; AQP9 [PMID 11972053, 19341753, 32406909]; AS3MT [PMID 28537708, 32406909]; CTSL [PMID 23968587, 32406909]; GSTO1 [PMID 16930657, 32406909]; PNP [PMID 12928150, 19248796, 32406909]; SLCO1B1 [PMID 16479312, 32406909].
RLF is affected by (-)-epigallocatechin 3-gallate [PMID 22079256]; Arsenic [PMID 32525701]; Lactic Acid [PMID 30851411]; N(alpha)-methyl-L-tryptophan [PMID 31054353]; Nicotine [PMID 16949557]; Rosiglitazone [PMID 25596134]; aflatoxin B1 [PMID 27153756]; all-trans-retinoic acid [PMID 33167477]; aristolochic acid A [PMID 33212167]; arsenite(3-) [PMID 32406909]; benzo[a]pyrene [PMID 27901495]; bisphenol A [PMID 31601247]; chloroacetaldehyde [PMID 25596134]; cidofovir anhydrous [PMID 25596134]; cisplatin [PMID 25596134, 27392435]; cobalt dichloride [PMID 19320972, 19376846, 24386269]; copper(II) oxide [PMID 22077320]; copper(II) sulfate [PMID 19549813]; crocidolite asbestos [PMID 18687144]; dioxygen [PMID 24236059, 25596134]; doxorubicin [PMID 29803840]; formaldehyde [PMID 20655997]; ifosfamide [PMID 25596134]; nickel atom [PMID 23195993]; paracetamol [PMID 21420995].
RLF is affected by perfluorooctane-1-sulfonic acid [PMID 27153767]; phenobarbital [PMID 19159669]; potassium chromate [PMID 22079256]; quercetin [PMID 21632981, 35688186]; silicon dioxide [PMID 25351596]; sunitinib [PMID 31533062]; temozolomide [PMID 31758290]; titanium dioxide [PMID 34973136]; valproic acid [PMID 23179753, 27188386].
RLF is in a complex with G3BP1.